HCR1 (SGD:S000004182)
Organism: Saccharomyces cerevisiae S288C
Type: Gene Ontology causal activity model

Annotated activities:
- HCR1 acts in cytoplasmic translation [physical interaction: PMID 11179233]
- HCR1 acts in maturation of SSU-rRNA from tricistronic rRNA transcript (SSU-rRNA, 5.8S rRNA, LSU-rRNA) [mutant phenotype: PMID 11560931]
- HCR1 has translation initiation factor activity; input PRT1; input RPG1 [physical interaction: PMID 11179233]
Other statements:
- HCR1 (located in cytoplasmic stress granule) [high throughput direct assay: PMID 26777405]
- HCR1 (part of eukaryotic translation initiation factor 3 complex) [physical interaction: PMID 11179233]